Pathway figure: Model for the fission yeast Sty1 pathway
Paper: Osmotic Stress Signaling and Osmoadaptation in Yeasts. Stefan Hohmann. Microbiol Mol Biol Rev. 2002 Jun;66(2):300-372. PMC120784, F10
Candidate Homo sapiens genes, from OCR of the figure and alias matching: IGF2R, NCOA4, NAA30, RP9, ATF1

Caption: Model for the fission yeast Sty1 pathway. Mak2 and Mak3 seem to be sensors for oxidative stress and may form a phosphorelay system together with Mpr1 and Mcs4. Sensors for other stress conditions have not been identified yet.
